# malonyl-CoA
Type: small molecule
Organism: Homo sapiens
Identifier: CHEBI:15531

Curated causal relations that act on it:
1. ACACA (Acetyl-CoA carboxylase 1) up-regulates the quantity of malonyl-CoA (small molecule) by chemical modification.
  Evidence (PMID 20952656; Homo sapiens): ACC catalyzes the carboxylation of acetyl-CoA to malonyl-CoA, the rate-limiting and first committed step in de novo fatty acid biosynthesis. Two isoforms of ACC exist in mammals, ACC1 and ACC2, and both enzymes function to carboxylate acetyl-CoA to form malonyl-CoA
2. ACACB (Acetyl-CoA carboxylase 2) up-regulates the quantity of malonyl-CoA (small molecule) by chemical modification.
  Evidence (PMID 20952656; Homo sapiens): ACC catalyzes the carboxylation of acetyl-CoA to malonyl-CoA, the rate-limiting and first committed step in de novo fatty acid biosynthesis. Two isoforms of ACC exist in mammals, ACC1 and ACC2, and both enzymes function to carboxylate acetyl-CoA to form malonyl-CoA
3. acetyl-CoA (small molecule) up-regulates the quantity of malonyl-CoA (small molecule) as its precursor.
  Evidence (PMID 20952656; Homo sapiens): ACC catalyzes the carboxylation of acetyl-CoA to malonyl-CoA, the rate-limiting and first committed step in de novo fatty acid biosynthesis. Two isoforms of ACC exist in mammals, ACC1 and ACC2, and both enzymes function to carboxylate acetyl-CoA to form malonyl-CoA
4. FASN (Fatty acid synthase) down-regulates the quantity of malonyl-CoA (small molecule) by chemical modification.
  Evidence (PMID 15507492; Homo sapiens): Human fatty acid synthase (FAS) is a complex homodimeric (552-kDa) enzyme that regulates the de novo biosynthesis of long-chain fatty acids. This cytosolic enzyme catalyzes the formation of 16 carbon (C16) palmitate, from acetyl-coenzyme A (acetyl-CoA) and malonyl-coenzyme A (malonyl-CoA) in the presence of NADPH.